Caption: A model for signaling interactions that connect the Ras/cAMP pathway, Ime2, Smk1, and the transcriptional program of sporulation. The early (Ime1-inducible), and middle (Ndt80-inducible) phases of the transcriptional program of meiosis are indicated by horizontal lines. High levels of glucose lead to high PKA activity that inhibits IME1 and prevents meiotic initiation (top). The regulation of the Smk1 pathway by PKA occurs only in the presence of intermediate levels of glucose that are insufficient to prevent meiotic initiation (middle). In the intermediate state PKA is shown to negatively regulate Smk1 directly, through Ime2, or through both mechanisms as discussed in the text (dotted lines). Ime2 is shown to activate the Smk1 pathway through Ndt80-dependent and Ndt80-independent mechanisms. The Ndt80-independent mechanism is largely based on the relatively rapid kinetics of Smk1 inhibition by Bn-PP1 in the ime2-as1 strain and therefore should be considered provisional (dotted lines). Transition to a low PKA state (bottom) is predicted to relieve inhibition and increase Smk1 activity through the pathways indicated.
Paper: The Ras/cAMP Pathway and the CDK-Like Kinase Ime2 Regulate the MAPK Smk1 and Spore Morphogenesis in Saccharomyces cerevisiae. Christine M. McDonald, et al. Genetics. 2009 Feb;181(2):511-523. PMC2644944, F6
Pathway figure: F igure  6.—
